MLK
Organism: Homo sapiens
Source: kinase.com, family

Members (10):
1. ILK, MAP3K10, MAP3K11, MAP3K12, MAP3K13, MAP3K20, MAP3K21, MAP3K7, MAP3K9, TNNI3K